Reaction: H(+) + abieta-7,13-dien-18-al + NADPH = NADP(+) + isopimara-7,15-dienol
Mass and charge balanced.
Compounds:
- H(+) (MNXM1; mnx:PROTON), H, charge 1, SMILES [H+]
- abieta-7,13-dien-18-al (MNXM490943; chebi:29509), C20H30O, charge 0, SMILES CC(C)C1=CC2=CC[C@@H]3[C@](C)(CCC[C@@]3(C)C=O)[C@H]2CC1
- NADPH (MNXM738702; chebi:57783), C21H26N7O17P3, charge -4, SMILES NC(=O)C1=CN([C@@H]2O[C@H](COP(=O)([O-])OP(=O)([O-])OC[C@H]3O[C@@H](N4C=NC5=C4N=CN=C5N)[C@H](OP(=O)([O-])[O-])[C@@H]3O)[C@@H](O)[C@H]2O)C=CC1
- NADP(+) (MNXM5; chebi:58349), C21H25N7O17P3, charge -3, SMILES NC(=O)C1=CC=C[N+]([C@@H]2O[C@H](COP(=O)([O-])OP(=O)([O-])OC[C@H]3O[C@@H](N4C=NC5=C4N=CN=C5N)[C@H](OP(=O)([O-])[O-])[C@@H]3O)[C@@H](O)[C@H]2O)=C1
- isopimara-7,15-dienol (MNXM738434; chebi:52484), C20H32O, charge 0, SMILES C=C[C@@]1(C)CC[C@H]2C(=CC[C@H]3[C@](C)(CO)CCC[C@]23C)C1

The same reaction in each source database:
- ModelSEED: NADP + Isopimaradienol = NADPH + H+ + Abietal

Names: alcohol dehydrogenase [NAD(P)+]; ALCOHOL-DEHYDROGENASE-NADP+-RXN.c.metaexp.CPD-8693_CPD-8726_NADP_NADPH; alcohol dehydrogenase [NAD(P)]; alcohol:NAD(P)+ oxidoreductase; aldehyde reductase (NADPH/NADH); retinal reductase; alcohol dehydrogenase [NAD(P)(+)]
EC numbers: 1.1.1.71 (alcohol dehydrogenase [NAD(P)(+)])
Source identifiers: ModelSEED rxn36244
MetaNetX MNXR181570
